MNXR137596: trehalose-monomycolate-synthesis

Reaction: cis-cyclopropane-methoxy-meroacid-1-mycolate-ppm (MNXM11069) + alpha,alpha-trehalose 6-phosphate (MNXM448) = cis-methoxy1-trehalose-monomyclolate-phosphate (MNXM11113) + Polyprenyl-mannose (MNXM2417)
Not balanced or not checked.
Compounds:
- cis-cyclopropane-methoxy-meroacid-1-mycolate-ppm (MNXM11069; seedM:cpd16942)
- alpha,alpha-trehalose 6-phosphate (MNXM448; chebi:58429), C12H21O14P, charge -2, SMILES O=P([O-])([O-])OC[C@H]1O[C@H](O[C@H]2O[C@H](CO)[C@@H](O)[C@H](O)[C@H]2O)[C@H](O)[C@@H](O)[C@@H]1O
- cis-methoxy1-trehalose-monomyclolate-phosphate (MNXM11113; seedM:cpd16944)
- Polyprenyl-mannose (MNXM2417; seedM:cpd16973)

The same reaction in each source database:
- ModelSEED rxn13555 (trehalose-monomycolate-synthesis; TMMS2): H+ + Trehalose 6-phosphate + cis-cyclopropane-methoxy-meroacid-1-mycolate-ppm = cis-methoxy1-trehalose-monomyclolate-phosphate + Polyprenyl-mannose
